Automatic matches of the figure's words to Homo sapiens gene names (unchecked): CGA, CD14, MYD88, IRAK4, TRAF6, IRAK1, IRAK2, IL1B

Caption: Scheme summarizing the mechanism of the protective effect of astragalin and CGA on E. coli-induced endometritis. E. coli infection activates the TLR4/NF-κB signaling pathway. Activated NF-κB can be translocated from the cytosol to the nucleus, where it activates the transcription of genes that include IL-1β, IL-6, IL-8, IL-12, and TNF-α. Astragalin and CGA could inhibit the inflammatory response by blocking TLR4 activation.
Paper: Anti-inflammatory Effect of Astragalin and Chlorogenic Acid on Escherichia coli-Induced Inflammation of Sheep Endometrial Epithelium Cells. Xuequan Hu, et al. Front Vet Sci. 2020;7:201. PMC7205036, F11
Pathway figure: Scheme summarizing the mechanism of the protective effect of astragalin and CGA on E
